# PIGR
Organism: Homo sapiens
Identifier: P01833
Protein name: Polymeric immunoglobulin receptor

Regulation collected from pathway and interaction resources:
APLP2 (Amyloid beta precursor like protein 2) acts on PIGR [CellPhoneDB, ICELLNET; PMID 35922511]
PIGA (Phosphatidylinositol N-acetylglucosaminyltransferase subunit A) acts on PIGR [CellTalkDB; PMID 17237408]
Signalling regulators without a cited paper, each activates PIGR: IFNG, STAT6, TNF, USF1 [Wang]
USF2 (Upstream stimulatory factor 2) induces transcription of PIGR [ExTRI, GEREDB, NTNU.Curated, RegNetwork, TRED, TRRUST, DoRothEA confidence A; PMID 14644095, 15864740, 9756509]
NFKB1 (Nuclear factor NF-kappa-B p105 subunit) induces transcription of PIGR [DoRothEA-A, HTRI, HTRIdb, RegNetwork, TRED, TRRUST, DoRothEA confidence A; PMID 10803841, 11714807]
USF1 (Upstream stimulatory factor 1) induces transcription of PIGR [ExTRI, NTNU.Curated, RegNetwork, TRED, TRRUST, DoRothEA confidence A; PMID 14644095, 15864740]
AR (Androgen receptor) induces transcription of PIGR [RegNetwork, TRED, TRRUST, DoRothEA confidence A; PMID 11171058]
FOXP3 (Forkhead box protein P3) regulates transcription of PIGR [HTRIdb; PMID 20554955]
IRF1 (Interferon regulatory factor 1) induces transcription of PIGR [ExTRI, NTNU.Curated, TRRUST, DoRothEA confidence D; PMID 9973374]
MYC (Myc proto-oncogene protein) induces transcription of PIGR [ExTRI, NTNU.Curated; PMID 14644095]
RELA (Transcription factor p65) induces transcription of PIGR [DoRothEA-A, HTRI, HTRIdb, RegNetwork, TRED, TRRUST, DoRothEA confidence A; PMID 10803841]
RELB (Transcription factor RelB) induces transcription of PIGR [RegNetwork, TRED, TRRUST, DoRothEA confidence A; PMID 15265917]
TFAP2A (Transcription factor AP-2-alpha) induces transcription of PIGR [ExTRI, NTNU.Curated; PMID 15864740]
hsa-miR-125b targets the mRNA of PIGR [miRecords; PMID 18056640]
Binding partners, no direction known: CCL5 [HPRD, InnateDB; PMID 11509627]

Intercellular roles and location: adhesion, cell adhesion, cell surface, extracellular, intracellular, ligand, plasma membrane, plasma membrane transmembrane, receptor, secreted, transmembrane, transmembrane predicted